Causal activity model. Organism: Saccharomyces cerevisiae S288C.

1. diacetyl reductase ((S)-acetoin forming) (NAD+) activity, enabled by ARA1 [direct assay: PMID 33845171]
   occurs in: cytosol [PMID 9920381]
   part of: butanediol biosynthetic process [PMID 33845171]

2. diacetyl reductase ((S)-acetoin forming) (NAD+) activity, enabled by ORA1 [direct assay: PMID 33845171]
   occurs in: cytoplasm [PMID 14562095]
   part of: butanediol biosynthetic process [PMID 33845171]

3. diacetyl reductase ((S)-acetoin forming) (NAD+) activity, enabled by YPR1 [direct assay: PMID 33845171]
   occurs in: cytoplasm [PMID 14562095]
   part of: butanediol biosynthetic process [PMID 33845171]

Gene products: ARA1, ORA1, YPR1

Model: ARA1, YPR1, and ORA1 reductases in acetoin metabolism